ASIC5: pathway-derived functional interactions
Reactome functional interaction network. Organism: Homo sapiens.

- ASIC5 is functionally linked, without direction, to [same complex, shared input] STOML3.
- ASIC5 is inhibited by (-) [inhibition] ASIC4.